MNXR96407: C s24 sterol reductase endoplamic reticular

Reaction: ergosta-5,7,22,24(28)-tetraen-3beta-ol + H(+) + NADPH = NADP(+) + ergosterol
Mass and charge balanced.
Compounds:
- ergosta-5,7,22,24(28)-tetraen-3beta-ol (MNXM1109; chebi:18249), C28H42O, charge 0, SMILES C=C(/C=C/[C@@H](C)[C@H]1CC[C@H]2C3=CC=C4C[C@@H](O)CC[C@]4(C)[C@H]3CC[C@]12C)C(C)C
- H(+) (MNXM1; mnx:PROTON), H, charge 1, SMILES [H+]
- NADPH (MNXM738702; chebi:57783), C21H26N7O17P3, charge -4, SMILES NC(=O)C1=CN([C@@H]2O[C@H](COP(=O)([O-])OP(=O)([O-])OC[C@H]3O[C@@H](N4C=NC5=C4N=CN=C5N)[C@H](OP(=O)([O-])[O-])[C@@H]3O)[C@@H](O)[C@H]2O)C=CC1
- NADP(+) (MNXM5; chebi:58349), C21H25N7O17P3, charge -3, SMILES NC(=O)C1=CC=C[N+]([C@@H]2O[C@H](COP(=O)([O-])OP(=O)([O-])OC[C@H]3O[C@@H](N4C=NC5=C4N=CN=C5N)[C@H](OP(=O)([O-])[O-])[C@@H]3O)[C@@H](O)[C@H]2O)=C1
- ergosterol (MNXM741449; chebi:16933), C28H44O, charge 0, SMILES CC(C)[C@@H](C)/C=C/[C@@H](C)[C@H]1CC[C@H]2C3=CC=C4C[C@@H](O)CC[C@]4(C)[C@H]3CC[C@]12C
EC numbers: 1.3.1.71 (Delta(24(24(1)))-sterol reductase)

The same reaction in each source database:
- BiGG C24STRer (C s24 sterol reductase endoplamic reticular): Ergosterol C28H44O + Nicotinamide adenine dinucleotide phosphate = Ergosta 5 7 22 24  28  tetraen 3beta ol C28H42O + H+ + Nicotinamide adenine dinucleotide phosphate - reduced
- BiGG ERGSTOLR_c (5,7,22,24(28)-Ergostatetraenol reductase (delta24(24(1))-sterol reductase)): Nicotinamide adenine dinucleotide phosphate + Ergosterol C28H44O = H+ + Nicotinamide adenine dinucleotide phosphate - reduced + Ergosta 5 7 22 24  28  tetraen 3beta ol C28H42O
- KEGG R05641 (ergosterol:NADP+ Delta24(24(1))-oxidoreductase): Ergosterol + NADP+ <=> Ergosta-5,7,22,24(28)-tetraen-3beta-ol + NADPH + H+
- MetaCyc 1.3.1.71-RXN: ergosterol + NADP+ <= ergosta-5,7,22,24(28)-tetraen-3beta-ol + NADPH + H+
- Rhea 18501: ergosterol + NADP(+) = ergosta-5,7,22,24(28)-tetraen-3beta-ol + NADPH + H(+)
- ModelSEED rxn03913 (ergosterol:NADP+ Delta24(24(1))-oxidoreductase; C-s24 sterol reductase; Delta(24(24(1)))-sterol reductase; R05641; delta24(241)-sterol reductase; ergosterol:NADP+ D24(241)-oxidoreductase; ergosterol:NADP+ delta24(241)-oxidoreductase; sterol delta24(28)-methylene reductase; sterol delta24(28)-reductase): NADP + Ergosterol = NADPH + H+ + 5,7,22,24(28)-Ergostatetraenol
- ModelSEED rxn17223 (delta24(241)-sterol reductase; 1.3.1.71-RXN.r; C-s24 sterol reductase; Delta(24(24(1)))-sterol reductase; ergosterol:NADP+ D24(241)-oxidoreductase; ergosterol:NADP+ Delta24(24(1))-oxidoreductase; ergosterol:NADP+ delta24(241)-oxidoreductase; sterol delta24(28)-methylene reductase; sterol delta24(28)-reductase): NADP + Ergosterol = NADPH + H+ + 5,7,22,24(28)-Ergostatetraenol
